Organism: Homo sapiens
Source: PhosphoSitePlus regulatory sites

Modified sites with a known effect (4):
- S23 phosphorylation: QPQQQRWsIPADGRH | function: protein stabilization; molecular association, regulation | process: cytoskeletal reorganization; cell adhesion, altered | protein binding: 14-3-3 beta (induced) | note: Mutation of either S23 or  S289 inhibits binding to 14-3-3 | PMID 14701738
- S261 phosphorylation: AYQKRKEsMPRKARR | function: molecular association, regulation; intracellular localization | process: cytoskeletal reorganization | protein binding: KPNA5 (disrupted) | note: interaction abolished in triple phosphomimetic mutant S261/287/289D; Cell flattening and neurite extension; interaction increased in S261 alanine mutant | PMID 14701738; 17605761
- S287 phosphorylation: NMAFKLKsKSCHDLS | function: molecular association, regulation | protein binding: KPNA5 (disrupted) | note: interaction abolished in triple phosphomimetic mutant S261/287/289D | PMID 17605761
- S289 phosphorylation: AFKLKSKsCHDLSVL | function: protein stabilization; molecular association, regulation | process: cytoskeletal reorganization | protein binding: 14-3-3 beta (induced); KPNA5 (disrupted) | note: interaction abolished in triple phosphomimetic mutant S261/287/289D; Cell flattening and neurite extension; Mutation of either S23 or  S289 inhibits binding to 14-3-3 | PMID 14701738; 17605761

Protein: GEM (GTP binding protein overexpressed in skeletal muscle)
Protein type: G protein; G protein, monomeric; G protein, monomeric, RGK
UniProt: P55040
